# Kv4.2-Kchip2 channel complex

Organism: Rattus norvegicus
Source: CORUM
Cell line: brain, hippocampal membranes
Purification: coimmunoprecipitation
Reference: PMID 15356203

Immunohistochemical and immunofluorescence data show that there is preferential codistribution of Kv4.2 with KChIPs 2, 3, and 4 and preferential codistribution of Kv4.3 with KChIP1.

Subunits (2):
- Kcnip2 (potassium voltage-gated channel interacting protein 2): Kv channel-interacting protein 2
- Kcnd2 (potassium voltage-gated channel subfamily D member 2): Potassium voltage-gated channel subfamily D member 2

Functions: cation transmembrane transporter activity; cation transport; ion channel activity; action potential; neuronal action potential propagation; neuronal action potential; plasma membrane
